tRNA(adenine(34)) deaminase
Rhea reaction RHEA:43168

Enzyme classification: EC 3.5.4.33, tRNA(adenine(34)) deaminase
Equation: adenosine(34) in tRNA + H2O + H(+) = inosine(34) in tRNA + NH4(+)
Participants:
- adenosine(34) in tRNA: GENERIC:10373; reactive part AMP residue (CHEBI:74411, position 34)
- H2O [water]: CHEBI:15377; formula H2O, charge 0; SMILES O
- H(+) [hydron]: CHEBI:15378; formula H, charge 1; SMILES [H+]
- inosine(34) in tRNA: GENERIC:10374; reactive part IMP residue (CHEBI:82852, position 34)
- NH4(+) [ammonium]: CHEBI:28938; formula H4N, charge 1; SMILES [NH4+]
Reaction SMILES (left to right): *O[C@H]1[C@@H](O)[C@H](N2C=NC3=C2N=CN=C3N)O[C@@H]1COP(*)(=O)[O-].[H]O[H].[H+]>>*O[C@H]1[C@@H](O)[C@H](N2C=NC3C(=O)N=CN=C32)O[C@@H]1COP(*)(=O)[O-].[H][N+]([H])([H])[H]
Status: approved, chemically balanced.
Gene Ontology function: GO:0052717 tRNA-specific adenosine-34 deaminase activity
Cross-references: KEGG R10223; MetaCyc RXN-13997

Enzymes curated in Swiss-Prot (35 proteins, 33 organisms):
- Agrobacterium fabrum (strain C58 / ATCC 33970) (Agrobacterium tumefaciens (strain C58)): tadA, tRNA-specific adenosine deaminase (A9CK16; experimental; PMID:16142903)
- Arabidopsis thaliana (Mouse-ear cress): TAD3, tRNA-specific adenosine deaminase TAD3 (F4KH86; experimental; PMID:25315605); TAD2, tRNA-specific adenosine deaminase TAD2 (Q6IDB6; experimental; PMID:25315605); TADA, tRNA(adenine(34)) deaminase, chloroplastic (Q9S7I0; experimental; PMID:19602623)
- Escherichia coli (strain K12): tadA, tRNA-specific adenosine deaminase (P68398; experimental; PMID:12110595, PMID:16700551)
- Mus musculus (Mouse): Adat2, tRNA-specific adenosine-34 deaminase catalytic subunit ADAT2 (Q6P6J0; experimental; PMID:34057470)
- Saccharomyces cerevisiae (strain ATCC 204508 / S288c) (Baker's yeast): TAD2, tRNA-specific adenosine-34 deaminase catalytic subunit TAD2 (P47058; experimental; PMID:10550050, PMID:8893855)
- Aquifex aeolicus (strain VF5): tadA, tRNA-specific adenosine deaminase (O67050; by sequence model)
- Bacillus subtilis (strain 168): tadA, tRNA-specific adenosine deaminase (P21335; by sequence model)
- Bos taurus (Bovine): DEADC1, tRNA-specific adenosine-34 deaminase catalytic subunit ADAT2 (Q5E9J7; by similarity)
- Buchnera aphidicola subsp. Acyrthosiphon pisum (strain APS) (Acyrthosiphon pisum symbiotic bacterium): tadA, tRNA-specific adenosine deaminase (P57343; by sequence model)
- Buchnera aphidicola subsp. Baizongia pistaciae (strain Bp): tadA, tRNA-specific adenosine deaminase (Q89AM8; by sequence model)
- Buchnera aphidicola subsp. Schizaphis graminum (strain Sg): tadA, tRNA-specific adenosine deaminase (Q8K9R4; by sequence model)
- Danio rerio (Zebrafish) (Brachydanio rerio): adat2, tRNA-specific adenosine-34 deaminase catalytic subunit ADAT2 (Q5RIV4; by similarity)
- Escherichia coli O157:H7: tadA, tRNA-specific adenosine deaminase (Q8XA44; by sequence model)
- Escherichia coli O6:H1 (strain CFT073 / ATCC 700928 / UPEC): tadA, tRNA-specific adenosine deaminase (Q8FF24; by sequence model)
- Haemophilus influenzae (strain ATCC 51907 / DSM 11121 / KW20 / Rd): tadA, tRNA-specific adenosine deaminase (P44931; by sequence model)
- Homo sapiens (Human): ADAT2, tRNA-specific adenosine-34 deaminase catalytic subunit ADAT2 (Q7Z6V5; by similarity)
- Rickettsia bellii (strain RML369-C): tadA, tRNA-specific adenosine deaminase (Q1RGK7; by sequence model)
- Rickettsia conorii (strain ATCC VR-613 / Malish 7): tadA, tRNA-specific adenosine deaminase (Q92G39; by sequence model)
- Rickettsia felis (strain ATCC VR-1525 / URRWXCal2) (Rickettsia azadi): tadA, tRNA-specific adenosine deaminase (Q4UJW9; by sequence model)
- Rickettsia prowazekii (strain Madrid E): tadA, tRNA-specific adenosine deaminase (Q9ZCC6; by sequence model)
- Rickettsia typhi (strain ATCC VR-144 / Wilmington): tadA, tRNA-specific adenosine deaminase (Q68Y02; by sequence model)
- Salmonella typhi: tadA, tRNA-specific adenosine deaminase (Q8XGY4; by sequence model)
- Salmonella typhimurium (strain LT2 / SGSC1412 / ATCC 700720): tadA, tRNA-specific adenosine deaminase (Q7CQ08; by sequence model)
- Schizosaccharomyces pombe (strain 972 / ATCC 24843) (Fission yeast): tad2, tRNA-specific adenosine-34 deaminase catalytic subunit tad2 (O94642; by similarity)
- Shigella flexneri: tadA, tRNA-specific adenosine deaminase (P68397; by sequence model)
- Staphylococcus aureus (strain Mu50 / ATCC 700699): tadA, tRNA-specific adenosine deaminase (Q99W51; by sequence model)
- Streptococcus pyogenes serotype M1: tadA, tRNA-specific adenosine deaminase (P68999; by sequence model)
- Streptococcus pyogenes serotype M18 (strain MGAS8232): tadA, tRNA-specific adenosine deaminase (Q8P2R7; by sequence model)
- Streptococcus pyogenes serotype M3 (strain ATCC BAA-595 / MGAS315): tadA, tRNA-specific adenosine deaminase (P0DA20; by sequence model)
- Streptococcus pyogenes serotype M3 (strain SSI-1): tadA, tRNA-specific adenosine deaminase (P0DA21; by sequence model)
- Streptococcus pyogenes serotype M6 (strain ATCC BAA-946 / MGAS10394): tadA, tRNA-specific adenosine deaminase (Q5XE14; by sequence model)
- Xenopus laevis (African clawed frog): adat2, tRNA-specific adenosine-34 deaminase catalytic subunit ADAT2 (Q4V7V8; by similarity)
- Xenopus tropicalis (Western clawed frog) (Silurana tropicalis): adat2, tRNA-specific adenosine-34 deaminase catalytic subunit ADAT2 (Q0P4H0; by similarity)

Literature: PMID:21507956, PMID:19602623, PMID:15677468
